Reaction: Lactose + Sialylated fetuin <-> Sialyl-alpha-(2,3)-lactose + Fetuin (SABIO-RK)
MetaNetX Reaction: MNXR131874

Trypanosoma congolense: exo-alpha-sialidase (EC 3.2.1.18), G0WJG4. Source: Biochemical characterization of trans-sialidase TS1 variants from Trypanosoma congolense (PMID 21801439).
  Sialylated fetuin + Lactose => Fetuin + Sialyl-alpha-(2,3)-lactose; rate law Michaelis-Menten; recombinant; pH 7.4, 37 °C; concentration(Sialylated fetuin) 0.0006 M, concentration(unknown compound) 0.001 mg/ml, Km(Lactose) 0.001683 ± 0.000101 M, concentration(Lactose) 0 to 0.005 M, Vmax 7.167e-05 ± 1.667e-06 mol s^-1 g^-1
  Lactose + Sialylated fetuin => Sialyl-alpha-(2,3)-lactose + Fetuin; rate law Michaelis-Menten; recombinant; pH 7.4, 37 °C; concentration(unknown compound) 0.001 mg/ml, Vmax 0.0001317 ± 5e-06 mol s^-1 g^-1, concentration(Sialylated fetuin) 0.0001 to 0.003 M, concentration(Lactose) 0.002 M, Km(Sialylated fetuin) 0.000359 ± 4.5e-05 M
Trypanosoma congolense: exo-alpha-sialidase (EC 3.2.1.18), G0WJG7. Source: Biochemical characterization of trans-sialidase TS1 variants from Trypanosoma congolense (PMID 21801439).
  Lactose + Sialylated fetuin => Fetuin + Sialyl-alpha-(2,3)-lactose; rate law Michaelis-Menten; recombinant; pH 7.4, 37 °C; concentration(Sialylated fetuin) 0.0006 M, concentration(unknown compound) 0.001 mg/ml, Vmax 3.5e-05 ± 1.667e-06 mol s^-1 g^-1, Km(Lactose) 0.000727 ± 4.8e-05 M, concentration(Lactose) 0 to 0.005 M
  Lactose + Sialylated fetuin => Fetuin + Sialyl-alpha-(2,3)-lactose; rate law Michaelis-Menten; recombinant; pH 7.4, 37 °C; concentration(unknown compound) 0.001 mg/ml, Vmax 0.0001267 ± 8.333e-06 mol s^-1 g^-1, concentration(Sialylated fetuin) 0.0001 to 0.003 M, Km(Sialylated fetuin) 0.001617 ± 0.000223 M, concentration(Lactose) 0.002 M
Trypanosoma cruzi: exo-alpha-sialidase (EC 3.2.1.18), TCTS-154 (Q26964). Source: Biochemical characterization of trans-sialidase TS1 variants from Trypanosoma congolense (PMID 21801439).
  Lactose + Sialylated fetuin => Sialyl-alpha-(2,3)-lactose + Fetuin; rate law Michaelis-Menten; recombinant; pH 7.4, 37 °C; Vmax 0.00014 ± 5e-06 mol s^-1 g^-1, concentration(Sialylated fetuin) 0.0006 M, concentration(Lactose) 0 to 0.005 M, Km(Lactose) 0.000327 ± 3.1e-05 M, concentration(unknown compound) 0.001 mg/ml
  Lactose + Sialylated fetuin => Sialyl-alpha-(2,3)-lactose + Fetuin; rate law Michaelis-Menten; recombinant; pH 7.4, 37 °C; concentration(Lactose) 0.002 M, Km(Sialylated fetuin) 0.004124 ± 0.000985 M, concentration(unknown compound) 0.001 mg/ml, Vmax 0.0006317 ± 0.0001 mol s^-1 g^-1, concentration(Sialylated fetuin) 0.0001 to 0.003 M